Organism: Homo sapiens
Category: Metabolic

Description:
Hola

Proteins:
5'-nucleotidase (NT5E, P21589)

Compounds and other labels in the diagram:
1-Methylhistidine

Pathway: biosynthesis novo 1618594753 (PW124724)